# TNF-TNFRSF1B-XPNPEP3 complex

Organism: Homo sapiens
Source: CORUM
Cell line: HEK293T cells
Purification: coimmunoprecipitation
Reference: PMID 25609706

Aminopeptidase P3 (APP3m; XPNPEP3) mediates TNFR2 signalling and induces the activation of JNK1 and JNK2. The mitochondrial 57 kDa isoform of XPNPEP3 (APP3m), but not cytosolic APP3 (APP3c), was found in the complex.

Subunits (3):
- TNF (tumor necrosis factor): Tumor necrosis factor
- TNFRSF1B (TNF receptor superfamily member 1B): Tumor necrosis factor receptor superfamily member 1B
- XPNPEP3 (X-prolyl aminopeptidase 3): Xaa-Pro aminopeptidase 3

Synonyms: TNF-TNFRSF1B-XPNPEP3m complex; TNF-TNFR2-APP3m complex; TNFR2 signaling complex
Functions: tumor necrosis factor receptor superfamily complex; tumor necrosis factor receptor activity; tumor necrosis factor-mediated signaling pathway; response to tumor necrosis factor; positive regulation of JNK cascade
